FHL2 (four and a half LIM domains 2)
Signalling relations curated in SPIKE. Organism: Homo sapiens.

- Interacts with: EGFR (Y2H) [PMID 17145710]; ALG13 (IP) [PMID 16713569]; MCM7 (IP) [PMID 10649446, 16713569]; FHL1 (IP) [PMID 16713569]; TTN (IP) [PMID 16713569]; ITGA3 (IP) [PMID 10906324, 16713569]; CDC25C (IP) [PMID 16713569]; PUF60 (Y2H) [PMID 18255255]; ITGB6 (IP) [PMID 16713569]; ITGB2 (IP) [PMID 16713569]; ITGB1 (IP) [PMID 10906324, 16713569]; ITGA7 (IP) [PMID 10906324, 16713569]; PDCD6IP (IP) [PMID 16713569]; CTNNB1 (IP) [PMID 16713569]; TRIM63 (Y2H) [PMID 18157088]; SFPQ (IP) [PMID 16713569]; CARD8 (IP) [PMID 12067710, 16713569]; REV1 (IP) [PMID 10906324, 16713569]; ZFYVE9 (IP) [PMID 15231748, 16713569]; COMMD3 (IP) [PMID 16713569]; STAT3 (Y2H) [PMID 18255255]; SPHK1 (Y2H) [PMID 16888242]; SAP30BP (Y2H) [PMID 18255255]; SMURF2 (Y2H) [PMID 18157088]; CDC25B (IP) [PMID 16713569]
- Interacts with: NHLH1 (IP) [PMID 16713569]; SIL1 (Y2H) [PMID 18255255]; PSEN2 (IP) [PMID 11001931, 16713569]; PRKAR1A (IP) [PMID 16713569]; FHL3 (IP) [PMID 11135358, 16713569]; FHL2 (Y2H) [PMID 10906324, 18255255]; FHL2 (Y2H) [PMID 10906324, 18255255]; IKZF4 (Y2H) [PMID 18255255]; ZBTB16 (IP) [PMID 12145280, 16713569]; ZNF212 (Y2H) [PMID 18255255]; LHX3 (IP) [PMID 16713569]; WT1 (IP) [PMID 16713569]; PLCG2 (IP) [PMID 16713569]; ZNF3 (Y2H) [PMID 18255255]; DPF2 (Y2H) [PMID 18255255]; ZNF331 (Y2H) [PMID 18255255]; AR (IP) [PMID 10654935, 16713569]; ATXN1 (IP) [PMID 16713569]; CSRP1 (IP) [PMID 16713569]; EMSY (IP) [PMID 16713569]; AK1 (IP) [PMID 16713569]; IGFBP5 (IP) [PMID 16713569]; FHL5 (IP) [PMID 16713569]; RALBP1 (IP) [PMID 16713569]